Organism: Arthrobacter sp. (strain FB24)

Sub-pathway: AMP from IMP
Step 1 of 2: Adenylosuccinate synthetase, gene purA (Arth_0522), UniProt A0JSA1, EC 6.3.4.4
  IMP + L-aspartate + GTP = N(6)-(1,2-dicarboxyethyl)-AMP + GDP + phosphate + 2 H(+) [RHEA:15753]
  Cofactors: Mg(2+)
  Location: Cytoplasm
  Function: Plays an important role in the de novo pathway of purine nucleotide biosynthesis. Catalyzes the first committed step in the biosynthesis of AMP from IMP.
  Evidence for the pathway: by sequence model

Pathway: AMP biosynthesis via de novo pathway (purine metabolism) in Arthrobacter sp. (strain FB24).
